A drug group

Class
* Antineoplastic
* DG01918  Tyrosine kinase inhibitor

This drug group is Saracatinib.
KEGG drug group DG01418

Members
* D09664  Saracatinib (USAN/INN)
* D09665  Saracatinib difumarate (USAN)
